SynGO synapse annotation of Calb2
Organism: Rattus norvegicus
Type: Gene Ontology causal activity model
Rationale: The study uses subcellular fractionation to show the predicted cytoplasmic Ca2+ binding protein shows pool of membrane associated protein. This is distributed in a Ca2+ dependent fashion to synaptic and synaptic vesicle membranes. This observed when Calretinin immunoreactivity in fractions is probed by western blotting and radioimmunoassy.. Experimental description: Material and Methods: "Sub-cellular fractions were prepared from the cerebellum of male rats.

Annotated activities:
1. activity of Calb2 [PMID 7790883]
   occurs in: synapse (part of cerebellum) [PMID 7790883]

Gene products: Calb2